Reaction: N,N'-diacetylchitobiose (MNXM1106005) + N,N',N''-triacetylchitotriose (MNXM729565) = Chitodextrins (MNXM736543) + H2O (WATER)
Not balanced or not checked.

The same reaction in each source database:
- ModelSEED: H2O + Chitodextrins = Chitobiose + chitotriose

Names: N,N'-diacetylchitobiose synthase; endo-chitodextrinase
EC numbers: 3.2.1.202 (endo-chitodextrinase)
Source identifiers: ModelSEED rxn43685
MetaNetX MNXR185306
